alpha-tubulin:L-tyrosine ligase (ADP-forming)
KEGG reaction R04730

Equation:
ATP + Detyrosinated alpha-tubulin + L-Tyrosine <=> alpha-Tubulin + ADP + Orthophosphate

Compounds:
ATP (C00002, C10H16N5O13P3)
ADP (C00008, C10H15N5O10P2)
Orthophosphate (C00009, H3PO4)
L-Tyrosine (C00082, C9H11NO3)
alpha-Tubulin (C01392)
Detyrosinated alpha-tubulin (C05234, C2H4NO2R(C2H2NOR)n)

Substrate-product pairs:
ATP / ADP (RC00002)
L-Tyrosine / alpha-Tubulin (RC00064)
alpha-Tubulin / Detyrosinated alpha-tubulin (RC00141)

Enzymes:
tubulin---tyrosine ligase (EC 6.3.2.25)

Cross-references:
RHEA: 17608
